MNXR179443: RXN-4230

Reaction: NADP(+) (MNXM5) + (22S,24R)-22-hydroxy-5alpha-ergostan-3-one (MNXM730419) = 5alpha-campestan-3-one (MNXM735167) + O2 (MNXM735438) + NADPH (MNXM738702)
Not balanced or not checked.

The same reaction in each source database:
- ModelSEED rxn30824 (RXN-4230; reac_747): NADPH + O2 + 5alpha-Campestan-3-one = NADP + 22alpha-Hydroxy-5alpha-campestan-3-one
